Organisms with evidence: Escherichia coli K-12 substr. MG1655, Klebsiella pneumoniae, Lactobacillus rhamnosus GG
Source: MetaCyc

Steps:
1. an [HPr protein]-Nπ-phospho-L-histidine + L-ascorbate [out] => L-ascorbate 6-phosphate + an [HPr]-L-histidine (EC 2.7.1.194)
   enzyme: transport and phosphorylation of L-ascorbate [Escherichia coli], encoded by ulaC (b4195) + ulaB (b4194) + ulaA (b4193)
2. L-ascorbate 6-phosphate + H2O => 3-keto-L-gulonate 6-phosphate (EC 3.1.1.-)
   enzyme: L-ascorbate-6-phosphate lactonase [Escherichia coli], encoded by ulaG (b4192); cofactors: Mn2+; located in cytosol
3. H+ + 3-keto-L-gulonate 6-phosphate => L-xylulose 5-phosphate + CO2 (EC 4.1.1.85)
   enzyme: 3-keto-L-gulonate-6-phosphate decarboxylase [Escherichia coli], encoded by ulaD (b4196); cofactors: Mg2+; located in cytosol
   enzyme: 3-keto-L-gulonate-6-phosphate decarboxylase [Escherichia coli], encoded by sgbH (b3581); located in cytosol
4. L-xylulose 5-phosphate => L-ribulose 5-phosphate (EC 5.1.3.22)
   enzyme: L-ribulose-5-phosphate 3-epimerase [Escherichia coli], encoded by ulaE (b4197); located in cytosol
5. L-ribulose 5-phosphate <=> D-xylulose 5-phosphate (EC 5.1.3.4)
   enzyme: L-ribulose-5-phosphate 4-epimerase [Escherichia coli], encoded by araD (b0061); cofactors: Zn2+; located in cytosol
   enzyme: L-ribulose-5-phosphate 4-epimerase [Escherichia coli], encoded by sgbE (b3583), ulaF (b4198); located in cytosol

Genes (10): ulaC, ulaB, ulaA, ulaG, ulaD, sgbH, ulaE, araD, sgbE, ulaF

This is the pathway L-ascorbate degradation I (bacterial, anaerobic)

Identifier: PWY0-301
Synonyms: ascorbic acid degradation I
Pathway class: L-Ascorbate Degradation
Linked pathways: D-xylulose 5-phosphate -> pentose phosphate pathway (non-oxidative branch) I
Expected taxonomic range: Bacteria
Key reactions: L-ascorbate-6-phosphate lactonase
References: PMID 14996803, 18708499, 16567629, 15862089, 18844374, 15608627, 11741871, 12644495

Summary:
General Background

L-ascorbate, also known as vitamin C, fulfils multiple essential roles in both plants and animals. Being a strong reducing agent, it functions as an antioxidant and a redox buffer. It is also a cofactor for several enzymes, which are involved in many important pathways, including collagen hydroxylation, carnitine biosynthesis, norepinephrine biosynthesis, and hormone and tyrosine metabolism. In plants L-ascorbate is also implicated in defense against pathogens and in control of plant growth and development. A significant proportion of a plant's ascorbate is found in the apoplast (the aqueous solution permeating the cell walls) [PMID 15608627].

Under aerobic conditions L-ascorbate is oxidized in cells to dehydroascorbate (via the radical monodehydroascorbate radical), which can be recycled back to ascorbate by the ascorbate glutathione cycle. However, once formed, dehydroascorbate can be further broken down in vivo by irreversible reactions, escaping the ascorbate glutathione cycle.

Several pathways for the irreversible catabolism of ascorbate have been described. Facultatively aerobic bacteria such as Escherichia coli and Klebsiella pneumoniae degrade L-ascorbate by different pathways under aerobic and anaerobic conditions (see L-ascorbate degradation II (bacterial, aerobic) and L-ascorbate degradation I (bacterial, anaerobic)). The anaerobic pathway begins with phosphorylation of ascorbate (mediated by a PTS-type transporter), while the aerobic pathway proceeds via 2,3-dioxo-L-gulonate. Both pathways produce D-xylulose 5-phosphate, a centeral metabolite that is fed into the pentose phosphate pathway [PMID 18708499].

Plants from the Vitaceae family (e.g. grapes) metabolize ascorbate to L-tartrate via the intermediates 2-keto-L-gulonate and L-idonate (see pathway L-ascorbate degradation IV). The tartrate skeleton is derived from carbons 1-4 of L-ascorbate, indicating a cleavage between carbons 4 and 5 [PMID 16567629].

The geraniaceous plant Pelargonium crispum metabolizes ascorbate to L-tartrate and oxalate via a different pathway, with L-threonate, rather than L-idonate, as an intermediate (see pathway L-ascorbate degradation III). In this case the tartrate skeleton is derived from carbons 3-6 of L-ascorbate, indicating a cleavage between carbons 2 and 3 [PMID 15862089]. Grapes are also known to accumulate oxalate [DeBolt04], and thus may be using both pathways to generate tartrate.

About This Pathway

Escherichia coli is able to utilize L-ascorbate (vitamin C) as the sole source of carbon under anaerobic conditions [PMID 11741871].

The ula regulon encodes all of the proteins involved in this pathway and is formed by two operons, ulaG and ulaA-F. ulaG encodes an L-ascorbate 6-phosphate lactonase, and ulaA-F encodes the three components of the L-ascorbate PTS permease ( L-ascorbate PTS permease - UlaA subunit, L-ascorbate PTS permease - UlaB subunit, and L-ascorbate PTS permease) and three catabolic enzymes (UlaDEF).

L-ascorbate is imported and converted to L-ascorbate 6-phosphate by the L-ascorbate PTS permease [PMID 12644495]. The intracellular L-ascorbate-6-phosphate is subsequently metabolized by UlaG, UlaD, UlaE and UlaF to D- D-xylulose 5-phosphate, which can enter central metabolism via the non-oxidative branch of the pentose phosphate pathway [PMID 11741871].

Expression of the ula regulon is regulated by the L-ascorbate 6-phosphate-binding repressor UlaR and by cAMP-CRP [PMID 14996803, 18844374].

Under aerobic conditions an additional operon, yiaK-S, is required to catabolize L-ascorbate (see L-ascorbate degradation II (bacterial, aerobic)).
